TOR1AIP2 (torsin A interacting protein 2)
Signalling relations curated in SPIKE. Organism: Homo sapiens.

Upstream: ATR regulates (effect not stated) TOR1AIP2 by phosphorylation. Stokes et al (Comb Lab) [Stokes 2007, PMID 18077418]
Interacts with: TSC22D1 (Y2H) [PMID 17145710, 17353931]; TOR1A (Y2H) [PMID 15767459, 17145710]